L-Fucose 1-phosphate (cpd01912) in ModelSEED biochemistry

formula C6H11O8P, charge -2, mass 243.0; SMILES C[C@@H]1O[C@H](OP(=O)([O-])[O-])[C@@H](O)[C@H](O)[C@@H]1O; InChIKey PTVXQARCLQPGIR-SXUWKVJYSA-L

Synonyms: 6-Deoxy-L-galactose 1-phosphate; 6-deoxy-1-O-phosphonato-beta-L-galactopyranose; 6-deoxy-L-galactose 1-phosphate; 6-deoxy-beta-L-galactopyranose 1-phosphate; L-fucopyranose 1-(dihydrogen phosphate); beta-L-Fucose 1-phosphate; beta-L-fucopyranose 1-phosphate; beta-L-fucose 1-phosphate

KEGG C02985; MetaCyc CPD-488; ChEBI 57268; BiGG fuc1p__L

Formed in:
- ATP + L-Fucose <=> ADP + H+ + L-Fucose 1-phosphate (rxn02262, EC 2.7.1.52)
- 2 Phosphate [inside] + L-Fucose 1-phosphate [outside] <=> 2 Phosphate [outside] + L-Fucose 1-phosphate [inside] (rxn10188)
- L-Fucose + Protein N-pros-phosphohistidine <=> L-Fucose 1-phosphate + Protein histidine (rxn15825, EC 2.7.1.69)
- L-Fucose 1-phosphate [inside] <=> L-Fucose 1-phosphate [outside] (rxn32115)
Consumed in:
- GTP + H+ + L-Fucose 1-phosphate <=> PPi + GDP-L-fucose (rxn01431, EC 2.7.7.30)
- GTP + H+ + L-Fucose 1-phosphate <=> PPi + GUANOSINE_DIPHOSPHATE_FUCOSE (rxn17707, EC 2.7.7.30)
- GTP + H+ + L-Fucose 1-phosphate <=> PPi + GDP-beta-L-fucose (rxn44015, EC 2.7.7.30)